Utilization of redox modulating small molecules that selectively act as pro-oxidants in cancer cells to open a therapeutic window for improving cancer therapy
Utilization of redox modulating small molecules that selectively act as pro-oxidants in cancer cells to open a therapeutic window for improving cancer therapy. M.S. Petronek, et al. Redox Biol. 2021 Jun;42:101864. PMC8113052, F3

The antioxidant triad, vitamins C, E and selenium cooperatively terminate lipid peroxidation. Oxidation of phospholipids can be initiated by 1-electron oxidants. Upon oxygenation, a phospholipid peroxyl radical, PLOO•, is formed. This species can be protonated through two pathways to form PLOOH. The first pathway, in green, utilizes vitamin C and E as antioxidants thus, protecting adjacent phospholipids to form PLOOH. The second pathway abstracts a hydrogen atom of another phospholipid to form PLOOH. However, this creates a new lipid radical PL•, and thus propagates lipid peroxidation. As shown, both pathways create PLOOH, but the antioxidant pathway is preferred, because this does not reinitiate lipid peroxidation reactions. The formed PLOOH is a substrate for GPx4 that detoxifies it to an alcohol, terminating lipid peroxidation. If GPx4 activity is blunted, PLOOH can initiate chain-branching lipid peroxidation reactions when ferrous iron is available. (For interpretation of the references to color in this figure legend, the reader is referred to the Web version of this article.)

Text mining of the figure suggests these Mus musculus genes: pl, Zan, Gpx4
